Reaction: (S)-malate + ubiquinone-10 = ubiquinol-10 + oxaloacetate
Mass and charge balanced.
Compounds:
- (S)-malate (MNXM1107192; chebi:15589), C4H4O5, charge -2, SMILES O=C([O-])C[C@H](O)C(=O)[O-]
- ubiquinone-10 (MNXM1364539; chebi:46245), C59H90O4, charge 0, SMILES COC1=C(OC)C(=O)C(C/C=C(\C)CC/C=C(\C)CC/C=C(\C)CC/C=C(\C)CC/C=C(\C)CC/C=C(\C)CC/C=C(\C)CC/C=C(\C)CC/C=C(\C)CCC=C(C)C)=C(C)C1=O
- ubiquinol-10 (MNXM1108515; chebi:64183), C59H92O4, charge 0, SMILES COC1=C(O)C(C)=C(C/C=C(\C)CC/C=C(\C)CC/C=C(\C)CC/C=C(\C)CC/C=C(\C)CC/C=C(\C)CC/C=C(\C)CC/C=C(\C)CC/C=C(\C)CCC=C(C)C)C(O)=C1OC
- oxaloacetate (MNXM46; chebi:16452), C4H2O5, charge -2, SMILES O=C([O-])CC(=O)C(=O)[O-]

The same reaction in each source database:
- ModelSEED: L-Malate + Ubidecarenone = Oxaloacetate + ubiquinol(10)

Names: FAD-dependent malate dehydrogenase; (S)-malate:(acceptor) oxidoreductase; (S)-malate:quinone oxidoreductase; FAD-dependent malate-vitamin K reductase; L-malate-quinone oxidoreductase; MALATE-DEHYDROGENASE-ACCEPTOR-RXN.c.metaexp.CPD-9958_UBIQUINONE-10; MQO; malate dehydrogenase (acceptor); malate dehydrogenase (quinone); malate quinone oxidoreductase; malate-vitamin K reductase; malate:quinone oxidoreductase; malate:quinone reductase; MALATE-DEHYDROGENASE-ACCEPTOR-RXN.e.metaexp.CPD-9958_UBIQUINONE-10
EC numbers: 1.1.5.4 (malate dehydrogenase (quinone))
Source identifiers: ModelSEED rxn36762, ModelSEED rxn36769
MetaNetX MNXR182015
